Curated chemical-gene interactions, Comparative Toxicogenomics Database
Organism: Oncorhynchus mykiss

The compound results in increased expression of mRNA:
- GH1 (PMID 16188257)

Interactions in context:
- [o,p'-DDT co-treated with the compound] results in decreased expression of PRL mRNA (PMID 16188257)

Compound: Fulvestrant (MeSH D000077267)
